Ligand: beta-Alanine
Organism: Mus musculus

Receptors in cell-cell communication lists:
Mrgprd (Mas-related G protein-coupled receptor member D): listed by MEBOCOST; metabolite receptor